MNXR116691: RXN-11083.c

Reaction: isoliquiritigenin + 2 H2O2 = 2-[hydroperoxy(4-hydroxyphenyl)methyl]-6-hydroxy-1-benzofuran-3-one + 2 H2O
Mass and charge balanced.
Compounds:
- isoliquiritigenin (MNXM1106769; chebi:310312), C15H12O4, charge 0, SMILES O=C(/C=C/C1=CC=C(O)C=C1)C1=C(O)C=C(O)C=C1
- H2O2 (MNXM732620; chebi:16240), H2O2, charge 0, SMILES [H]OO[H]
- 2-[hydroperoxy(4-hydroxyphenyl)methyl]-6-hydroxy-1-benzofuran-3-one (MNXM9014; metacycM:CPD-12032), C15H12O6, charge 0, SMILES O=C1C2=CC=C(O)C=C2OC1C(OO)C1=CC=C(O)C=C1
- H2O (WATER; mnx:WATER), H2O, charge 0, SMILES [H]O[H]
EC numbers: 1.11.2; 1.11.2.-

The same reaction in each source database:
- MetaCyc RXN-11083: isoliquiritigenin + 2 hydrogen peroxide => 2-[hydroperoxy(4-hydroxyphenyl)methyl]-6-hydroxy-1-benzofuran-3-one + 2 H2O
- ModelSEED rxn21388 (RXN-11083.c): 2 H2O2 + Isoliquiritigenin = 2 H2O + phenoxy radical VI
